Pathway figure: Gene regulatory network patterning the thorax in D
Paper: The bristle patterning genes hairy and extramacrochaetae regulate the development of structures required for flight in Diptera. Marta Costa, et al. Dev Biol. 2014 Apr 15;388(2):205-215. PMC3988846, F4
Text mining of the figure suggests these Drosophila melanogaster genes: dpp, Mad, der, pnr, vg, wg, sr, emc, ap

Caption: Gene regulatory network patterning the thorax in D. melanogaster. The thorax is patterned by a gradient of Dpp/TGF-ß. Downstream of Dpp, two selector genes, pnr and the IRO-C genes, pattern the medial and lateral halves of the notum respectively (). Their activity is probably conserved in the Diptera (). A The three genes h, emc and sr (shown in blue) play a role in patterning the tendons, sutures and wing processes. Spatial expression of h coincides with that of phospho-Mad and is reduced in dpp mutants (unpublished observations), so h is likely to be directly activated by the Dpp signaling pathway, as it is in the leg (). Spatial expression of emc appears also to be dependent on pnr and the IRO-C genes (). Activation of stripe is dependent on pnr and IRO-C (as well as on apterous, a dorsal selector gene of the wing/thoracic disc) (). Refinement of sr expression to distinct domains is dependent on repression by Wingless signaling (). Expression of wg is dependent on Pnr (). Wingless signaling has another essential function: it subdivides the flight muscles, which develop from myoblasts underlying the thoracic disc, into two groups for the direct and indirect flight muscles (). Expression of wg, h, emc and sr is conserved between C. vicina and D. melanogaster suggesting they are part of an ancient regulatory network for development of the flight apparatus in Diptera (). Products of emc, h and sr also play a role in patterning the bristles, shown in green. They negatively regulate ac-sc expression via an autoregulatory element, the SOPE (). We propose that they have been co-opted for ac-sc regulation in the lineage leading to the Cyclorrapha. In parallel the products of pnr and IRO-C directly activate ac-sc via discrete cis-regulatory sequences (positional enhancers) that are also thought to have originated in the lineage leading to the Cyclorrapha (shown in red) ().
